Reaction: 1,2-Diacyl-sn-glycerol(16:1(9Z)/20:5(5Z,8Z,11Z,14Z,17Z)) + Phosphatidylethanolamine(16:0/18:1(9Z)) = Triacylglycerol (16:1(9Z)/20:5(5Z,8Z,11Z,14Z,17Z)/18:1(9Z)) + 1-hexadecanoyl-sn-glycero-3-phosphoethanolamine
Not balanced or not checked.
Compounds:
- 1,2-Diacyl-sn-glycerol(16:1(9Z)/20:5(5Z,8Z,11Z,14Z,17Z)) (MNXM1091529; biggM:12dgr1619Z205n3)
- Phosphatidylethanolamine(16:0/18:1(9Z)) (MNXM1093848; biggM:pe1601819Z)
- Triacylglycerol (16:1(9Z)/20:5(5Z,8Z,11Z,14Z,17Z)/18:1(9Z)) (MNXM1094206; biggM:tag1619Z205n31819Z)
- 1-hexadecanoyl-sn-glycero-3-phosphoethanolamine (MNXM32511; chebi:73004), C21H44NO7P, charge 0, SMILES CCCCCCCCCCCCCCCC(=O)OC[C@@H](O)COP(=O)([O-])OCC[NH3+]

The same reaction in each source database:
- BiGG: 1-Acyl-sn-glycero-3-phosphoethanolamine (n-C16:0) + Triacylglycerol (16:1(9Z)/20:5(5Z,8Z,11Z,14Z,17Z)/18:1(9Z)) = 1,2-Diacyl-sn-glycerol(16:1(9Z)/20:5(5Z,8Z,11Z,14Z,17Z)) + Phosphatidylethanolamine(16:0/18:1(9Z))

Names: Phospholipid: diacylglycerol acyltransferase (16:1(9Z)/20:5(5Z,8Z,11Z,14Z,17Z)/18:1(9Z))

Source identifiers: BiGG PLDAGAT_HDE_EPA_OLE_PE_10_c
MetaNetX MNXR161332
